Organism: Aeromonas hydrophila subsp. hydrophila (strain ATCC 7966 / DSM 30187 / BCRC 13018 / CCUG 14551 / JCM 1027 / KCTC 2358 / NCIMB 9240 / NCTC 8049)

Sub-pathway: L-glutamate and succinate from L-arginine
Step 2 of 5: N-succinylarginine dihydrolase, gene astB (AHA_3105), UniProt A0KMV4, EC 3.5.3.23
  N(2)-succinyl-L-arginine + 2 H2O + 2 H(+) = N(2)-succinyl-L-ornithine + 2 NH4(+) + CO2 [RHEA:19533]
  Evidence for the pathway: by sequence model
Step 4 of 5: N-succinylglutamate 5-semialdehyde dehydrogenase, gene astD (AHA_3178), UniProt A0KN18, EC 1.2.1.71
  N-succinyl-L-glutamate 5-semialdehyde + NAD(+) + H2O = N-succinyl-L-glutamate + NADH + 2 H(+) [RHEA:10812]
  Evidence for the pathway: by sequence model

Pathway: L-arginine degradation via AST pathway (amino-acid degradation) in Aeromonas hydrophila subsp. hydrophila (strain ATCC 7966 / DSM 30187 / BCRC 13018 / CCUG 14551 / JCM 1027 / KCTC 2358 / NCIMB 9240 / NCTC 8049).
